Recon 2: Aminosugar metabolism
Organism: Homo sapiens
31 reactions and 30 genes.

reaction | equation | compartment | EC | gene rule | PMID
N-acetylgalactosamine kinase | ATP + N-acetyl-D-galactosamine -> ADP + H+ + N-Acetyl-D-galactosamine 1-phosphate | cytosol | 2.7.1.157, 2.7.1.162 | - | -
UDP-N-acetylgalactosamine diphosphorylase | H+ + N-Acetyl-D-galactosamine 1-phosphate + UTP -> Diphosphate + UDP-N-acetyl-D-galactosamine(2-) | cytosol | 2.7.7.83 | - | -
UDP-N-acetylglucosamine 4-epimerase | UDP-N-acetyl-alpha-D-glucosamine(2-) <-> UDP-N-acetyl-D-galactosamine(2-) | cytosol | 5.1.3.7 | (GALE) or (GALE) | -
N-acetylgalactosamine kinase (ITP) | N-acetyl-D-galactosamine + ITP(3-) -> H+ + N-Acetyl-D-galactosamine 1-phosphate + IDP(3-) | cytosol | - | - | -
N-Acetylneuraminate 9-phosphate pyruvate-lyase (pyruvate-phosphorylating) | H2O + Phosphoenolpyruvate + D-Mannose 6-phosphate -> phosphate + 2-keto-3-deoxy-D-glycero-D-galactononic acid 9-phosphate | cytosol | 2.5.1.56 | NANS | 10749855
2-keto-3deoxy-D-glycero-D-galactononic acid phosphohydrolase | H2O + 2-keto-3-deoxy-D-glycero-D-galactononic acid 9-phosphate -> phosphate + 2-keto-3-deoxy-D-glycero-D-galactononic acid | cytosol | - | - | -
chitinase | 2 H2O + chitin -> 3 N-acetyl-D-glucosamine | cytosol | 3.2.1.14 | (CHIA) or (MANSC1) or (CHIT1) | 11085997
N-acetylglucosamine 2-epimerase | N-acetyl-D-glucosamine <-> N-acetyl-D-mannosamine | cytosol | 5.1.3.8 | RENBP | 12499362
N-Acetylneuraminate lyase (reversible) | N-acetylneuraminate <-> pyruvate + N-acetyl-D-mannosamine | cytosol | 4.1.3.3 | - | -
N-acetyl-D-mannosamine kinase | ATP + N-acetyl-D-mannosamine -> ADP + H+ + N-acetyl-D-mannosamine 6-phosphate(2-) | cytosol | 2.7.1.60 | (GNE) or (NAGK) | 10330343, 10431835, 11308027
N-Acetylneuraminate 9-phosphate pyruvate-lyase (pyruvate-phosphorylating) | H2O + N-acetyl-D-mannosamine 6-phosphate(2-) + Phosphoenolpyruvate -> phosphate + N-Acetylneuraminate 9-phosphate | cytosol | 2.5.1.56 | NANS | 10749855
N-Acetylneuraminate 9-phosphate phosphohydrolase | H2O + N-Acetylneuraminate 9-phosphate -> phosphate + N-acetylneuraminate | cytosol | 3.1.3.29 | (NANP) or (ACP5) or (ACP6) | -
CMP sialic acid synthase | N-acetylneuraminate + CTP -> Diphosphate + CMP-N-acetyl-beta-neuraminate(2-) | cytosol | 2.7.7.43 | CMAS | 9689047
N-acetylglucosamine kinase | ATP + N-acetyl-D-glucosamine -> ADP + H+ + N-acetyl-D-glucosamine 6-phosphate(2-) | cytosol | 2.7.1.59 | NAGK | 10824116
phosphoacetylglucosamine mutase | N-acetyl-D-glucosamine 6-phosphate(2-) <-> N-Acetyl-D-glucosamine 1-phosphate | cytosol | 5.4.2.3 | PGM3 | 11004509
UDP-N-acetylglucosamine diphosphorylase | H+ + N-Acetyl-D-glucosamine 1-phosphate + UTP -> Diphosphate + UDP-N-acetyl-alpha-D-glucosamine(2-) | cytosol | 2.7.7.23 | (UAP1) or (UAP1L1) | 9603950
UDP-N-acetyl-D-glucosamine 2-epimerase (Hydrolysis) | H2O + UDP-N-acetyl-alpha-D-glucosamine(2-) -> H+ + UDP + N-acetyl-D-mannosamine | cytosol | 5.1.3.14 | GNE | 10330343, 10431835
N-acetylglucosamine-6-phosphate deacetylase | H2O + N-acetyl-D-glucosamine 6-phosphate(2-) -> D-Glucosamine 6-phosphate + acetate | cytosol | 3.5.1.25 | AMDHD2 | -
N-acetylglucosamine-6-phosphate synthase | Acetyl-CoA + D-Glucosamine 6-phosphate -> H+ + CoA + N-acetyl-D-glucosamine 6-phosphate(2-) | cytosol | 2.3.1.4 | GNPNAT1 | -
glucosamine-6-phosphate deaminase | H2O + D-Glucosamine 6-phosphate -> Ammonium + D-Fructose 6-phosphate | cytosol | 3.5.99.6 | (GNPDA2) or (GNPDA1) | 9714720
glutamine-fructose-6-phosphate transaminase | L-glutamine + D-Fructose 6-phosphate -> L-glutamate(1-) + D-Glucosamine 6-phosphate | cytosol | 2.6.1.16 | (GFPT1) or (GFPT2) | 10198162, 11842094, 1460020
chitinase, extracellular | 2 H2O + chitin -> 3 N-acetyl-D-glucosamine | extracellular space | 3.2.1.14 | CHIA | 11085997
CMP sialic acid synthase, nuclear | N-acetylneuraminate + CTP -> CMP-N-acetyl-beta-neuraminate(2-) + Diphosphate | nucleus | 2.7.7.43 | CMAS | 9689047
hexokinase (D-glucosamine:ATP) | ATP + D-Glucosamine -> ADP + H+ + D-Glucosamine 6-phosphate | cytosol | 2.7.1.1 | (GCK) or (HK2) or (HK1) or (GCK) or (HKDC1) or (HK1) or (GCK) or (HK1) or (HK1) or (HK3) or (HK1) | -
UDP-N-acetyl-D-glucosamine 2-epimerase Aminosugars metabolism EC:5.1.3.14 | H2O + UDP-N-acetyl-alpha-D-glucosamine(2-) -> H+ + UDP + N-acetyl-D-mannosamine | endoplasmic reticulum | 5.1.3.14 | GNE | 10431835, 15748884, 3740419, 4337336, 5063602, 5417402, 9305887, 9305888
Glycolysis / Glyconeogenesis EC:2.7.1.1 | ITP(3-) + D-Glucosamine -> H+ + IDP(3-) + D-Glucosamine 6-phosphate | cytosol | 2.7.1.1 | HK1 or HK2 or HK3 | 16906315, 7061426, 7150652, 8717435
Glycolysis / Glyconeogenesis EC:2.7.1.1 | dATP + D-Glucosamine -> H+ + D-Glucosamine 6-phosphate + dADP | cytosol | 2.7.1.1 | HK1 or HK2 or HK3 | 16906315, 7061426, 7150652, 8717435
GDP-L-fucose:NADP+ 4-oxidoreductase (3,5-epimerizing) Fructose and mannose metabolism EC:1.1.1.271 | H+ + NADH + GDP-4-dehydro-6-deoxy-alpha-D-mannose(2-) -> NAD+ + GDP-L-fucose(2-) | cytosol | 1.1.1.271 | GFUS | 10410995, 2428310, 9603974
EC:3.2.1.14 | H2O + 2 chitin -> 3 Chitobiose | extracellular space | - | CHIT1 or CHIA | 17267599
Transport reaction | Chitobiose [extracellular space] -> Chitobiose [lysosome] | several | - | - | 17267599
beta-N-acetylhexosaminidase Aminosugars metabolism EC:3.2.1.52 | H2O + Chitobiose -> 2 N-acetyl-D-glucosamine | lysosome | 3.2.1.52 | HEXB and OGA and HEXA | 10481922, 2423070, 6219664, 758959